Relations of Homo sapiens TERF2IP in PhosphoSitePlus, through Pathway Commons

TERF2IP has its phosphorylation controlled by CDK2 [PMID 16964243, 17287340, 17525332, 18187866, 18212344, 18452278 and 51 more]; RPS6KA1 [PMID 19276368, 19413330, 20815410, 27362937, 31045573, 31476350].
TERF2IP has its state changed by CDK2 [PMID 1585795, 8413255, 11017190, 11239396, 11572773, 12169735 and 76 more].